Organism: Pseudomonas aeruginosa PAO1
Location: Cytoplasmic
General function: organic phosphonate catabolic process
Specific function: phosphoric diester hydrolase activity

Gene Ontology:
Function: phosphoric diester hydrolase activity
Process: organic phosphonate catabolic process

Protein: conserved hypothetical protein (PA3372); also called phnP